YFT2 (SGD:S000002727)
Organism: Saccharomyces cerevisiae S288C
Type: Gene Ontology causal activity model

Annotated activities:
- YFT2 acts in phospholipid biosynthetic process [mutant phenotype: PMID 22927826]
Other statements:
- YFT2 (located in endoplasmic reticulum) [direct assay: PMID 29526591]